MNXR154663: Aminopeptidase Ala Trp

Reaction: L alaninyltryptophan + H2O = L-alanine + L-tryptophan
Not balanced or not checked.

The same reaction in each source database:
- BiGG AMPTASEATRP (Aminopeptidase Ala Trp): L-Alanine + L-Tryptophan = H2O H2O + L alaninyltryptophan
